5-hydroxymethylcytosine
Mus musculus, Comparative Toxicogenomics Database, MeSH C011865

Interactions in context:
- [bisphenol A results in decreased methylation of AIRN intron] which results in decreased abundance of 5-hydroxymethylcytosine (PMID 30044229)
- [bisphenol A results in decreased methylation of CMAH intron] which results in decreased abundance of 5-hydroxymethylcytosine (PMID 30044229)
- [bisphenol A results in increased methylation of GNAS intron] which results in increased abundance of 5-hydroxymethylcytosine (PMID 30044229)
- [bisphenol A results in increased methylation of GRB10 intron] which results in increased abundance of 5-hydroxymethylcytosine (PMID 30044229)
- IDH2 protein mutant form results in decreased abundance of 5-hydroxymethylcytosine (PMID 27469509)
- [bisphenol A results in decreased methylation of KCNQ1 intron] which results in decreased abundance of 5-hydroxymethylcytosine (PMID 30044229)
- [bisphenol A results in decreased methylation of KLF14 exon] which results in decreased abundance of 5-hydroxymethylcytosine (PMID 30044229)
- [bisphenol A results in increased methylation of PDE10A intron] which results in increased abundance of 5-hydroxymethylcytosine (PMID 30044229)
- [bisphenol A results in increased methylation of PDE4D exon] which results in increased abundance of 5-hydroxymethylcytosine (PMID 30044229)
- [bisphenol A results in increased methylation of PLAGL1 exon] which results in increased abundance of 5-hydroxymethylcytosine (PMID 30044229)
- [bisphenol A results in decreased methylation of PPP1R9A intron] which results in decreased abundance of 5-hydroxymethylcytosine (PMID 30044229)
- TET1 protein affects the reaction [2,3,5,6-tetrachlorohydroquinone results in increased chemical synthesis of 5-hydroxymethylcytosine] (PMID 24214992)
- TET1 protein affects the reaction [Chloranil results in increased chemical synthesis of 5-hydroxymethylcytosine] (PMID 24214992)
- TET2 protein affects the reaction [2,3,5,6-tetrachlorohydroquinone results in increased chemical synthesis of 5-hydroxymethylcytosine] (PMID 24214992)
- TET2 protein affects the reaction [Chloranil results in increased chemical synthesis of 5-hydroxymethylcytosine] (PMID 24214992)

Effects on cell and tissue processes:
- [bisphenol A affects C-5 methylation of cytosine] which affects the abundance of 5-hydroxymethylcytosine, in Blood (PMID 30044229)
- [Morphine results in increased C-5 methylation of cytosine] which results in increased abundance of 5-hydroxymethylcytosine, in Kidney (PMID 33891991)
- [Morphine results in increased C-5 methylation of cytosine] which results in increased abundance of 5-hydroxymethylcytosine, in Lung (PMID 33891991)
- [Clofibrate affects DNA methylation] which results in decreased abundance of 5-hydroxymethylcytosine, in Liver (PMID 33549593)
- [Methionine co-treated with Choline co-treated with Folic Acid co-treated with Betaine co-treated with Vitamin B 12 co-treated with Zinc] inhibits the reaction [[Phenobarbital affects DNA methylation] which results in decreased abundance of 5-hydroxymethylcytosine], in Liver (PMID 33549593)
- [Phenobarbital affects DNA methylation] which results in decreased abundance of 5-hydroxymethylcytosine, in Liver (PMID 33549593)
- [2,3',4,4',5-pentachlorobiphenyl affects DNA methylation on cytosine] which results in increased abundance of 5-hydroxymethylcytosine, in Oocytes (PMID 31388691)
